An enzyme

## Reaction
  NAD+ + [dinitrogen reductase]-L-arginine = nicotinamide + [dinitrogen reductase]-Nomega-alpha-(ADP-D-ribosyl)-L-arginine

## Reactions in KEGG
  NAD+ + [Dinitrogen reductase] <=> Nicotinamide + ADP-D-ribosyl-[dinitrogen reductase] (R03447)

## Substrates
  NAD+; [dinitrogen reductase]-L-arginine

## Products
  nicotinamide; [dinitrogen reductase]-Nomega-alpha-(ADP-D-ribosyl)-L-arginine

This enzyme is NAD+---dinitrogen-reductase ADP-D-ribosyltransferase.
EC 2.4.2.37
Class: Transferases > Glycosyltransferases > Pentosyltransferases
Systematic name: NAD+:[dinitrogen reductase] (ADP-D-ribosyl)transferase
Also called: NAD-azoferredoxin (ADPribose)transferase; NAD-dinitrogen-reductase ADP-D-ribosyltransferase; draT (gene name)

## Comment
  The combined action of this enzyme and EC 3.2.2.24, ADP-ribosyl-[dinitrogen reductase] hydrolase, controls the activity level of nitrogenase (EC 1.18.6.1). In the presence of ammonium, the product of nitrogenase, this enzyme covalently links an ADP-ribose moiety to a specific arginine residue of the dinitrogenase reductase component of nitrogenase, blocking its activity.

## Orthologs
  NAD+---dinitrogen-reductase ADP-D-ribosyltransferase (draT, K05951)

## History
  EC 2.4.2.37 created 1992, modified 2015

## References
  Lowery RG and Ludden PW. Purification and properties of dinitrogenase reductase ADP-ribosyltransferase from the photosynthetic bacterium Rhodospirillum rubrum. J Biol Chem 263:16714-9 (1988) PMID:3141411
  Fitzmaurice WP et al. Genes coding for the reversible ADP-ribosylation system of dinitrogenase reductase from Rhodospirillum rubrum. Mol Gen Genet 218:340-7 (1989) PMID:2506427
  Moure VR et al. Regulation of nitrogenase by reversible mono-ADP-ribosylation. Curr Top Microbiol Immunol 384:89-106 (2015) PMID:24934999
